EC 1.5.1.24: N5-(carboxyethyl)ornithine synthase (BRENDA)
Reaction: N5-(L-1-carboxyethyl)-L-ornithine + NADP+ + H2O = L-ornithine + pyruvate + NADPH + H+
Class: Oxidoreductases > Acting on the CH-NH group of donors > With NAD+ or NADP+ as acceptor
Synonyms: bCEOS, CBO0515, CEOS, N(5)-(L-1-carboxyethyl)-L-ornithine:NADP(+) oxidoreductase, N5-(carboxyethyl) ornithine synthase, N5-(CE) ornithine synthase, N5-CEO synthase

Protein in Lactococcus lactis: subsp. lactis K1, formerly Streptococcus lactis K1; strains S.lactis K1 and 133 [Thompson 1989, Donkersloot 1990]; subsp. lactis K1, formerly Streptococcus lactis K1; formerly Streptococcus lactis K1-23 [Thompson 1991, Donkersloot 1995]; subsp. lactis [Miller 1994]; studied in [Ruvinov 1999, Sackett 1999]
Substrates and products in Lactococcus lactis: L-ornithine + pyruvate + NADPH => N5-(L-1-carboxyethyl)-L-ornithine + NADP+ + H2O (pyruvic acid serves as an effective keto substrate for the condensation reaction) [Thompson 1989, Thompson 1991, Ruvinov 1999]; lysine + pyruvate + NADPH => N7-(1-carboxyethyl)lysine + NADP+ + H2O [Thompson 1989, Miller 1994, Donkersloot 1995, Ruvinov 1999]; ornithine + 3-fluoropyruvate + NADPH -> N6-(1-carboxy-2-fluoroethyl)ornithine + NADP+ + H2O (slight activity observed, about 15% of the rate found with pyruvate) [Thompson 1989]; L-ornithine + pyruvate + NADPH => N5-(L-1-carboxyethyl)-L-ornithine + NADP+ + H2O [Donkersloot 1995, Sackett 1999]
Cofactors in Lactococcus lactis: NADPH (high affinity for NADPH, NADH cannot replace NADPH, but nicotinamide hypoxanthine dinucleotide phosphate, reduced form, is an effective substitute for the natural cofactor) [Thompson 1989]; NADPH [Ruvinov 1999]
Inhibitors (-) in Lactococcus lactis: N5-(L-1-carboxyethyl)-L-ornithine [Thompson 1989]; gamma-glutamyl peptide [Miller 1994]; anti-NADP+ oxidoreductase IgG [Miller 1994]
KM in Lactococcus lactis: 0.0066 mM for NADPH [Thompson 1989]; 0.15 mM for pyruvate [Thompson 1989, Miller 1994]; 3.3 mM for ornithine [Thompson 1989]; 18.2 mM for lysine [Thompson 1989]
Specific activity in Lactococcus lactis: 40.5 µmol/min/mg [Thompson 1989]
Localisation in Lactococcus lactis: cytoplasm [Miller 1994]
Subunits in Lactococcus lactis: dimer (2 * 38000, SDS-PAGE) [Thompson 1989, Donkersloot 1990]; tetramer (4 * 38000, SDS-PAGE) [Thompson 1989, Donkersloot 1990]; tetramer (4 * 35323, deduced from amino acid sequence) [Miller 1994]; tetramer (4 * 34900, sedimentation equilibrium, 20°C) [Ruvinov 1999]; tetramer (4 * 35300) [Ruvinov 1999]; tetramer (4 * 34200, sedimentation equilibrium, 20°C, 3.5 M guanidine-HCl) [Ruvinov 1999]; tetramer (4 * 38600, sedimentation equilibrium, 20°C) [Ruvinov 1999]; tetramer (4 * 34700, sedimentation equilibrium, 20°C, 3.0 M guanidine-HCl) [Ruvinov 1999]; tetramer (4 * 37000, SDS-PAGE) [Sackett 1999]; tetramer (4* 35355, MALDI-MS) [Sackett 1999]
Molecular weight in Lactococcus lactis: 37000-38000 Da (immunoblot analysis) [Thompson 1989]; 38000 Da (2 * 38000, SDS-PAGE) [Thompson 1989, Donkersloot 1990]; 38000 Da (4 * 38000, SDS-PAGE) [Thompson 1989, Donkersloot 1990]; 39200 Da (calculated from amino acid sequence) [Thompson 1989]; 78000 Da (gel filtration) [Thompson 1989]; 150000 Da (PAGE, hight pressure liquid chromatography, gel filtration) [Thompson 1989]; 35323 Da (4 * 35323, deduced from amino acid sequence) [Miller 1994]; 35320 Da (deduced from amino acid sequence) [Donkersloot 1995, Ruvinov 1999, Sackett 1999]; 34200 Da (4 * 34200, sedimentation equilibrium, 20°C, 3.5 M guanidine-HCl) [Ruvinov 1999]; 34700 Da (4 * 34700, sedimentation equilibrium, 20°C, 3.0 M guanidine-HCl) [Ruvinov 1999]; 34900 Da (4 * 34900, sedimentation equilibrium, 20°C) [Ruvinov 1999]; 35300 Da (4 * 35300) [Ruvinov 1999]; 38600 Da (4 * 38600, sedimentation equilibrium, 20°C) [Ruvinov 1999]; 127500 Da (sedimentation equilibrium at 20°C, 3.0 M guanidine-HCl) [Ruvinov 1999]; 135900 Da (sedimentation equilibrium at 20°C, 3.0 M guanidine-HCl) [Ruvinov 1999]; 136900 Da (sedimentation equilibrium at 20°C) [Ruvinov 1999]; 138900 Da (sedimentation equilibrium at 20°C, 3.5 M guanidine-HCl) [Ruvinov 1999]; 141300 Da (gel filtration, analytical ultracentrifugation, sedimentation equilibrium) [Ruvinov 1999]; 145700 Da (sedimentation equilibrium at 4°C) [Ruvinov 1999]; 146700 Da (sedimentation equilibrium at 20°C, 3.5 M guanidine-HCl) [Ruvinov 1999]; 37000 Da (4 * 37000, SDS-PAGE) [Sackett 1999]; 137000 Da (XLA) [Sackett 1999]; 140000 Da (native PAGE) [Sackett 1999]
pH optimum in Lactococcus lactis: 8 [Thompson 1989]
pH range in Lactococcus lactis: 6.5-9 [Thompson 1989]
Temperature range in Lactococcus lactis: 25-50 °C [Thompson 1989]
Thermal stability in Lactococcus lactis: 50 °C (stable to heating for 10 min) [Thompson 1989]; 60 °C (rapidly inactivated by heating at) [Thompson 1989]; 55 °C (heating CEOS in absence of guanidine-HCl produces irreversible denaturation and loss in activity) [Ruvinov 1999]
Stability in Lactococcus lactis: addition of 20% glycerol stabilizes the enzyme [Thompson 1989]; enzymatic activity of CEOS is lost at guanidine-HCl concentrations from 0.5-1.2 M [Ruvinov 1999]
Storage in Lactococcus lactis: -20°C, no significant loss of activity detected after 2 months of storage [Thompson 1989]
Cloning in Lactococcus lactis: structural gene for N5-CEO synthase is located on the chromosome of Lactococcus lactis K1 [Donkersloot 1990]; transposon Tn5306 encodes ceo [Thompson 1991]; gene ceo, encoding the tetrameric enzyme, cloned and sequenced, plasmid p493 containing ceo transformed into Escherichia coli TG1 [Miller 1994, Sackett 1999]; ceo gene encoding N5-(carboxyethyl)ornithine synthase isolated from transposon Tn5306 of Lactococcus lactis K1 cloned and sequenced, expression in Escherichia coli CEO571 [Donkersloot 1995, Sackett 1999]
Purification in Lactococcus lactis: recombinant enzyme purified from the overproducing strain Escherichia coli CEO571 [Ruvinov 1999, Sackett 1999]
Application in Lactococcus lactis: synthesis (enzymatic biosyntheses of amino acids instead of chemical syntheses provide an attractive alternative to the former procedures since they are efficient and simple to perform. N,N-dialkylation does not occur and the enzyme-catalyzed reactions are both regio-and stereochemically specific) [Miller 1994, Donkersloot 1995]; nutrition (industrially important organism used widely as a starter in the dairy industry) [Donkersloot 1995, Ruvinov 1999, Sackett 1999]
Names used in Lactococcus lactis: N5-CEO synthase [Thompson 1989]; N5-(CE) ornithine synthase [Donkersloot 1995]; CEOS [Ruvinov 1999, Sackett 1999]

Protein in Clostridium botulinum: ceo (A5HZ59) (UniProt) [Thompson 2010]
Substrates and products in Clostridium botulinum: alpha-N-acetylornithine + pyruvate + NADPH + H+ -> ? + NADP+ + H2O (weak reaction rate) [Thompson 2010]; D-lysine + pyruvate + NADPH + H+ -> ? + NADP+ + H2O (enzyme also reacts with D-isomer) [Thompson 2010]; D-ornithine + pyruvate + NADPH + H+ -> N5-(L-1-carboxyethyl)-D-ornithine + NADP+ + H2O (enzyme also reacts with D-isomer) [Thompson 2010]; L-lysine + pyruvate + NADPH + H+ -> ? + NADP+ + H2O (weak reaction rate) [Thompson 2010]; L-ornithine + 2-oxo-butanoic acid + NADPH + H+ -> ? + NADP+ + H2O (weak reaction rate) [Thompson 2010]; L-ornithine + 3-fluoropyruvic acid + NADPH + H+ -> ? + NADP+ + H2O (weak reaction rate) [Thompson 2010]; L-ornithine + 3-mercaptopyruvic acid + NADPH + H+ -> ? + NADP+ + H2O (weak reaction rate) [Thompson 2010]; L-ornithine + glyoxylic acid + NADPH + H+ -> ? + NADP+ + H2O (weak reaction rate) [Thompson 2010]; L-ornithine + methylglyoxal + NADPH + H+ -> ? + NADP+ + H2O (weak reaction rate) [Thompson 2010]; L-ornithine + oxaloacetic acid + NADPH + H+ -> ? + NADP+ + H2O (weak reaction rate) [Thompson 2010]; L-ornithine + pyruvate + NADPH + H+ -> N5-(L-1-carboxyethyl)-L-ornithine + NADP+ + H2O (highest reaction rate) [Thompson 2010]; N2-methylornithine + pyruvate + NADPH + H+ -> ? + NADP+ + H2O (weak reaction rate) [Thompson 2010]; N6-hydroxy-L-lysine + pyruvate + NADPH + H+ -> ? + NADP+ + H2O (weak reaction rate) [Thompson 2010]; O-(2-aminoethyl)-L-serine + pyruvate + NADPH + H+ -> ? + NADP+ + H2O (weak reaction rate) [Thompson 2010]; S-(2-aminoethyl)-L- cysteine + pyruvate + NADPH + H+ -> ? + NADP+ + H2O (weak reaction rate) [Thompson 2010]
KM in Clostridium botulinum: 0.15 mM for pyruvate (pH 7.5, temperature not specified in the publication, Vmax: 0.9 micromol/min/mg protein) [Thompson 2010]; 2.95 mM for NADPH (pH 7.5, temperature not specified in the publication) [Thompson 2010]; 29.5 mM for L-ornithine (pH 7.5, temperature not specified in the publication) [Thompson 2010]
Specific activity in Clostridium botulinum: 6.6 µmol/min/mg (pH 7.5, temperature not specified in the publication) [Thompson 2010]
Variants in Clostridium botulinum: D114A (severe reduction (higher than 95%) in enzymatic activity) [Thompson 2010]; E13A (severe reduction (higher than 95%) in enzymatic activity) [Thompson 2010]; H92L (severe reduction (higher than 95%) in enzymatic activity) [Thompson 2010]; K71R (severe reduction (higher than 95%) in enzymatic activity) [Thompson 2010]; R15K (severe reduction (higher than 95%) in enzymatic activity) [Thompson 2010]; W90S (severe reduction (higher than 95%) in enzymatic activity) [Thompson 2010]
Subunits in Clostridium botulinum: homotetramer (in solution, gel filtration) [Thompson 2010]
Molecular weight in Clostridium botulinum: 35850 Da (calculated from cDNA) [Thompson 2010]; 36000 Da (SDS-PAGE) [Thompson 2010]; 125000 Da (gel filtration) [Thompson 2010]
pH optimum in Clostridium botulinum: 7.5 (assay at) [Thompson 2010]
Storage in Clostridium botulinum: -20°C, 20% glycerol, freezing and thawing results in loss of all enzymatic activity [Thompson 2010]; -20°C, 25% (NH4)2SO4, several months, no loss in activity [Thompson 2010]
Cloning in Clostridium botulinum: expressed in Escherichia coli [Thompson 2010]
Purification in Clostridium botulinum: using anion-exchange and phosphocellulose P-11 chromatography [Thompson 2010]
Names used in Clostridium botulinum: bCEOS [Thompson 2010]; CBO0515 [Thompson 2010]; N5-(carboxyethyl) ornithine synthase [Thompson 2010]

Protein in Lactococcus lactis K1-23: formerly Streptococcus lactis K1-23 [Thompson 1991, Donkersloot 1995]
Substrates and products in Lactococcus lactis K1-23: L-ornithine + pyruvate + NADPH => N5-(L-1-carboxyethyl)-L-ornithine + NADP+ + H2O (pyruvic acid serves as an effective keto substrate for the condensation reaction) [Thompson 1991]; L-ornithine + pyruvate + NADPH => N5-(L-1-carboxyethyl)-L-ornithine + NADP+ + H2O [Donkersloot 1995]; lysine + pyruvate + NADPH => N7-(1-carboxyethyl)lysine + NADP+ + H2O [Donkersloot 1995]

References:
[Thompson 1989] Thompson, J. N5-(L-1-carboxyethyl)-L-ornithine:NADP+ oxidoreductase from Streptococcus lactis. Purification and partial characterization (1989), J. Biol. Chem., 264, 9592-9601.
[Donkersloot 1990] Donkersloot, J.A.; Thompson, J. Simultaneous loss of N5-(carboxyethyl)ornithine synthase, nisin production, and sucrose-fermenting ability by Lactococcus lactis K1 (1990), J. Bacteriol., 172, 4122-4126.
[Thompson 1991] Thompson, J.; Nguyen, N.Y.; Sackett, D.L.; Donkersloot, J.A. Transposon-encoded sucrose metabolism in Lactococcus lactis (1991), J. Biol. Chem., 266, 14573-14579.
[Miller 1994] Miller, S.P.F.; Donkersloot, J.A.; Thompson, J. Enzymatic synthesis and characterization of N5-(carboxymethyl)-L-ornithine and N6-(carboxymethyl)-L-lysine (1994), Amino Acids, 6, 189-198.
[Donkersloot 1995] Donkersloot, J.A.; Thompson, J. Cloning, expression, sequence analysis, and site-directed mutagenesis of the Tn5306-encoded N5-(carboxyethyl)ornithine synthase from Lactococcus lactis K1 (1995), J. Biol. Chem., 270, 12226-12234.
[Ruvinov 1999] Ruvinov, S.B.; Thompson, J.; Sackett, D.L.; Ginsburg, A. Tetrameric N5-(L-1-carboxyethyl)-L-ornithine synthase: Guanidine-HCl-induced unfolding and a low temperature requirement for refolding (1999), Arch. Biochem. Biophys., 371, 115-123.
[Sackett 1999] Sackett, D.L.; Ruvinov, S.B.; Thompson, J. N5-(L-1-carboxyethyl)-L-ornithine synthase: Physical and spectral characterization of teh enzyme and its unusual low pKa fluorescent tyrosine residues (1999), Protein Sci., 8, 2121-2129.
[Thompson 2010] Thompson, J.; Hill, K.K.; Smith, T.J.; Pikis, A. The gene CBO0515 from Clostridium botulinum strain Hall A encodes the rare enzyme N5-(carboxyethyl) ornithine synthase, EC 1.5.1.24 (2010), J. Bacteriol., 192, 1151-1155.